OptFlux repository model iWV1314: Free fatty acid formation
Organism: an organism that the file does not name
1 reaction.

- acyl-[acp]_C3H4OSR2 -> acyl-carrier protein_HSR + free fatty acids in the cytosol. Free fatty acid formation, no gene assigned.